Regulon: USA300HOU_1556 regulon
Species: Staphylococcus aureus subsp. aureus USA300_TCH1516
Database: Abasy Atlas

Targets (5):
- USA300HOU_1558, ABC transporter ATP-binding protein
- Sauraur_010100009766, Fur family transcriptional regulator
- Sauraur_010100009751, ABC transporter ATP-binding protein
- USA300HOU_1556, Fur family transcriptional regulator
- USA300HOU_1557, ABC transporter ATP-binding protein
